A KEGG ortholog group

Reactions catalysed:
- cis,cis-3,6-Dodecadienoyl-CoA <=> trans,cis-Lauro-2,6-dienoyl-CoA (R04756)

Pathways:
- Fatty acid degradation (map00071)

Functional classification:
- Enzymes > 5. Isomerases > 5.3  Intramolecular oxidoreductases > 5.3.3  Transposing C=C bonds > 5.3.3.8  this ortholog

This ortholog is Delta3-Delta2-enoyl-CoA isomerase.
KEGG ortholog K13238
Symbol: ECI1, DCI
EC: 5.3.3.8

Genes in model organisms:
- Homo sapiens (human): ECI1
- Mus musculus (house mouse): Eci1
- Drosophila melanogaster (fruit fly): CG4592, CG4594, CG4598
- Rattus norvegicus (rat): Eci1
- Danio rerio (zebrafish): eci1

Cross-references:
- GO: 0004165

References:
- Kilponen JM et al. cDNA cloning and amino acid sequence of human mitochondrial delta 3 delta 2-enoyl-CoA isomerase: comparison of the human enzyme with its rat counterpart, mitochondrial short-chain isomerase. Biochem J 300 ( Pt 1):1-5 (1994) PMID:8198519
- Takahashi Y et al. Delta 3, delta 2-enoyl-CoA isomerase is the protein that copurifies with human glutathione S-transferases from S-hexylglutathione affinity matrices. Biochem J 304 ( Pt 3):849-52 (1994) PMID:7818490
